Curated chemical-gene interactions, Comparative Toxicogenomics Database
Organism: Homo sapiens

Effects on cell and tissue processes:
- [[Polystyrenes results in increased abundance of Microplastics] which affects metabolic process] which results in decreased abundance of the compound, in Liver, Epithelial Cells, Cell Line, Transformed (PMID 38065500)

Compound: 7,12-dihydroxy-3-oxocholanic acid (MeSH C017234)
